Pathway figure: Schematic indicating processes affecting cell size and growth downstream of mammalian TORC complexes
Paper: The TOR Signaling Pathway in Spatial and Temporal Control of Cell Size and Growth. Suam Gonzalez, et al. Front Cell Dev Biol. 2017;5:61. PMC5461346, F1

Caption: Schematic indicating processes affecting cell size and growth downstream of mammalian TORC complexes. Black arrows indicate well-established relationships between TORC1 and TORC2 with temporal and spatial aspects of cell growth, respectively. Red arrows indicate new functional connections while double red arrows indicate a cross-regulation between TORC1 and cytoskeleton as well as TORC2 and ribosomes.
